Tolmetin
Homo sapiens, Comparative Toxicogenomics Database, MeSH D014046

Tolmetin affects the expression of mRNA:
- HLA-DQB1, HLA-E (PMID 25811541)

Tolmetin binds to protein:
- ALB (PMID 8027947)
